Organism: Escherichia coli K-12 MG1655
EC: 1.1.1.69
Location: Cytoplasm (Probable)
General function: Involved in oxidoreductase activity
Specific function: Catalyzes a reversible reduction of 5-ketoglutanate to form D-gluconate. Dependent on NADP, almost inactive with NAD

Reactions:
5-Keto-D-gluconate + Hydrogen ion + NADPH => NADP + Gluconic acid
NAD(P)+ + Gluconic acid <=> NAD(P)H + 5-Keto-D-gluconate + Hydrogen ion
Gluconic acid + NAD(P)(+) => 5-Keto-D-gluconate + NAD(P)H

Metabolites:
5-Keto-D-gluconate; Gluconic acid; Hydrogen ion; NADP; NADPH

Gene Ontology:
Function: binding; catalytic activity; oxidoreductase activity
Process: metabolic process; oxidation reduction

References:
PMID 9658018, PMID 9278503, PMID 7610040, PMID 16738553

Protein: Gluconate 5-dehydrogenase (idnO, b4266, UniProt P0A9P9); also called 5-keto-D-gluconate 5-reductase